# Pax5 (paired box 5)

Organism: Mus musculus
Source: TRRUST v2
Content: regulatory links found by sentence-based text mining and checked by hand

Activated targets (7):
- Aicda (activation-induced cytidine deaminase): PMID 22956488
- Blk (Blk proto-oncogene, Src family tyrosine kinase): PMID 10455134, 14594818, 9660839
- Cd72 (CD72 antigen): PMID 9794407
- Cd79a (CD79A antigen (immunoglobulin-associated alpha)): PMID 12446773, 12612069, 15361869, 10022910
- Ebf1 (early B cell factor 1): PMID 17101802
- Igk (immunoglobulin kappa chain complex): PMID 15067064
- Prdx6 (peroxiredoxin 6): PMID 18172866

Repressed targets (3):
- Flt3 (FMS-like tyrosine kinase 3): PMID 16618805
- Igh (immunoglobulin heavy chain complex): PMID 14993928
- Csf1r (colony stimulating factor 1 receptor): PMID 16482219

Targets, direction not stated (4):
- En2 (engrailed 2): PMID 10640701, 8625814
- Igll1 (immunoglobulin lambda-like polypeptide 1): PMID 9079818
- Cd19 (CD19 antigen): PMID 17513763
- Blnk (B cell linker): PMID 12387741
